Reaction: Cholestane-3,7,12,24,25-pentol (MNXM1105771) [side 1] + H(+) (MNXM1) [side 2] + ADP (MNXM40333) [side 2] + phosphate (MNXM9) [side 2] = Cholestane-3,7,12,24,25-pentol (MNXM1105771) [side 2] + ATP (MNXM3) [side 2] + H2O (WATER) [side 2]
Mass and charge balanced. Transport between compartments.
Compounds:
- Cholestane-3,7,12,24,25-pentol (MNXM1105771; chebi:172123), C27H48O5, charge 0, SMILES C[C@H](CC[C@H](O)C(C)(C)O)[C@H]1CC[C@H]2[C@@H]3[C@H](O)C[C@@H]4C[C@H](O)CC[C@]4(C)[C@H]3C[C@H](O)[C@]12C
- H(+) (MNXM1; mnx:PROTON), H, charge 1, SMILES [H+]
- ADP (MNXM40333; chebi:456216), C10H12N5O10P2, charge -3, SMILES NC1=NC=NC2=C1N=CN2[C@@H]1O[C@H](COP(=O)([O-])OP(=O)([O-])[O-])[C@@H](O)[C@H]1O
- phosphate (MNXM9; chebi:43474), HO4P, charge -2, SMILES [H]OP(=O)([O-])[O-]
- ATP (MNXM3; chebi:30616), C10H12N5O13P3, charge -4, SMILES NC1=NC=NC2=C1N=CN2[C@@H]1O[C@H](COP(=O)([O-])OP(=O)([O-])OP(=O)([O-])[O-])[C@@H](O)[C@H]1O
- H2O (WATER; mnx:WATER), H2O, charge 0, SMILES [H]O[H]

The same reaction in each source database:
- BiGG: ADP C10H12N5O10P2 [cytosol] + H+ [cytosol] + Phosphate [cytosol] + 5beta-cholestane-3alpha,7alpha,12alpha,24S,25-pentol [extracellular] = ATP C10H12N5O13P3 [cytosol] + H2O H2O [cytosol] + 5beta-cholestane-3alpha,7alpha,12alpha,24S,25-pentol [cytosol]
- VMH: Water [cytosol] + ATP [cytosol] + 5beta-cholestane-3alpha,7alpha,12alpha,24S,25-pentol [cytosol] => h [cytosol] + ADP [cytosol] + hydrogenphosphate [cytosol] + 5beta-cholestane-3alpha,7alpha,12alpha,24S,25-pentol [extracellular]

Names: Transport of 5Beta-Cholestane-3Alpha, 7Alpha, 12Alpha, 24S, 25-Pentol, Active Transport

Source identifiers: BiGG CE1273t1, VMH CE1273t1
MetaNetX MNXR155135
